MSP1 (SGD:S000003260)
Organism: Saccharomyces cerevisiae S288C
Type: Gene Ontology causal activity model

Annotated activities:
- MSP1 has ATP hydrolysis activity [PMID 8226973]
- MSP1 has ATP-dependent peptidase activity [PMID  40840625]
- MSP1 has membrane protein dislocase activity; part of extraction of mislocalized protein from mitochondrial outer membrane [PMID 24821790, PMID 24843043]
- MSP1 acts in protein targeting to ER [PMID 31445887]
- MSP1 acts in RADAR pathway [PMID 41076631]
- MSP1 acts in protein localization to mitochondrion [PMID 8226973]
Other statements:
- MSP1 (located in mitochondrial outer membrane) [PMID 8226973]
- MSP1 (located in mitochondrion) [PMID 16823961]
- MSP1 (located in peroxisomal membrane) [PMID 24821790]